MNXR178468: RXN0-5469.c

Reaction: (S)-4,5-dihydroxypentane-2,3-dione + G6799-MONOMER = CPLX0-7749
Not balanced or not checked.
Compounds:
- (S)-4,5-dihydroxypentane-2,3-dione (MNXM1108056; chebi:29484), C5H8O4, charge 0, SMILES CC(=O)C(=O)[C@@H](O)CO
- G6799-MONOMER (MNXM521729; seedM:cpd29273)
- CPLX0-7749 (MNXM507161; seedM:cpd29152)

The same reaction in each source database:
- ModelSEED rxn28727 (RXN0-5469.c): 4-5-dihydroxy-2-3-pentanedione + G6799-MONOMER = CPLX0-7749
